Pathway figure: Metabolic crossroads of iron and copper
Paper: Metabolic crossroads of iron and copper. James F Collins, et al. Nutr Rev. ;68(3):133-147. PMC3690345, F2
Text mining of the figure suggests these Homo sapiens genes: TFR2, CCS, SOD1, XIAP, ATOX1, ATP7B, ATP7A, CP, HP, STEAP3, COX17, FES, FXN

Caption: The principal cells controlling body iron and copper homeostasis are shown with points of interaction between the two metals indicated by a star (★). (A) Duodenal enterocytes absorb dietary iron and copper via transporters located at the apical membrane. Absorption of oxidized forms of the metals requires the action of a cell-surface reductase. In the cytosol, chaperone proteins deliver copper to various proteins and organelles; excess copper is sequestered by MT. How cytosolic iron is transported is less well characterized, but may also involve chaperone proteins, at least for delivery of iron to ferritin. Iron and copper are exported across the basolateral membrane by FPN and ATP7A, respectively. Copper deficiency reduces levels of the copper-containing ferroxidase, HP (★), required for efficient enterocyte iron efflux and loading onto TF (Fe-TF). Iron deficiency markedly increases levels of basolateral ATP7A (★), perhaps increasing copper efflux. (B) Hepatocytes control iron metabolism by producing the iron-regulatory hormone hepcidin (not shown). These cells also control copper homeostasis, primarily by regulating the secretion of copper into the bile. Hepatocytes can take up Fe-TF via TFR1 or TFR2 cycling through the endocytic pathway. In the endosome, iron carried on Fe-TF is reduced and transported into the cytosol by mechanisms that are not well understood. During iron overload conditions, hepatocytes can also take up NTBI via ZIP14 or perhaps DMT1. Copper taken up via hepatocyte CTR1 is delivered to proteins including ATP7B, which pumps copper into the TGN for incorporation into GPI-CP and CP. These proteins serve an analogous function as HP in the enterocyte. Accordingly, copper deficiency or genetic ablation of CP, including GPI-CP (★), causes hepatocyte iron accumulation. High copper levels induce the translocation of ATP7B from the TGN to the bile duct, facilitating biliary copper excretion, a process that requires interaction between ATP7B and COMMD1. Proteasomal degradation of ATP7B is regulated by XIAP. (C) Developing erythroid cells, the most avid consumers of iron in the body, acquire iron exclusively through the Fe-TF/TFR1 cycle. Endosomal Steap3 probably catalyzes the reduction of iron prior to DMT1-mediated transport into the cytosol. Virtually all the iron in these cells is directed to the mitochondria, where it is transported into the matrix via mitoferrin. The chaperone, FXN, is thought to deliver iron to the sites of Fe-S cluster assembly and heme synthesis. Fe-S and heme are incorporated into proteins comprising complexes I-IV of the electron transport chain. Most copper taken up by erythroid cells is delivered by CCS to SOD1. Copper is also directed to the mitochondrion for incorporation into complex IV (CCO) (★), in which two copper atoms work in concert with two heme groups to transport electrons. Mitochondrial copper is delivered to CCO by the chaperone COX17. Copper deficiency has been shown to decrease the assimilation of iron from Fe-TF (★), impair the uptake of iron by mitochondria (★), and reduce heme synthesis (★). Molecular details for these iron-copper interactions in erythroid cells remain to be elucidated. (D) RE macrophages play a central role in iron metabolism by phagocytosing senescent red blood cells and recycling their iron. Red cell hemoglobin is degraded within the phagolysosome, releasing heme, which is further catabolized to liberate iron. The freed iron is either exported, stored, or utilized by the cell. Although RE macrophages can take up copper via CTR1, they also accrue copper by phagocytosis of red cells, which contain the metal as part of SOD1. Efficient release of iron from RE macrophages, as well as cell-surface expression of FPN, requires GPI-CP/CP (★). Apo-TF, apo-transferrin; ATP7A, ATPase, Cu++ transporting, alpha polypeptide; ATP7B, ATPase, Cu++ transporting, beta polypeptide; ATOX1, antioxidant protein 1; COMMD1, copper metabolism (Murr1) domain containing 1; CCS, copper chaperone for SOD1; COX17, cytochrome c oxidase copper chaperone 17; CP, ceruloplasmin; CTR1, copper transporter 1; DMT1, divalent metal transporter 1; Fe-TF, iron-transferrin; FPN, ferroportin; FXN, frataxin; GPI-CP, glycosylphosphatidylinositol-linked CP; HP, hephaestin; MT, metallothionein; NTBI, non-transferrin-bound iron; RE, reticuloendothelial; SOD1, superoxide dismutase 1; Steap3, six transmembrane epithelial antigen of the prostate 3; TFR1; transferrin receptor 1; TFR2, transferrin receptor 2; TGN, trans-Golgi network; ZIP14, Zrt- and Irt-like protein 14; XIAP, X-linked inhibitor of apoptosis protein.
